Signaling pathway of melatonin via G-protein-coupled receptors
Melatonin: the placental antioxidant and anti-inflammatory. Tyana T. Joseph, et al. Front Immunol. 2024;15(NA). PMC10867115, F3

Signaling pathway of melatonin via G-protein-coupled receptors. Melatonin primarily signals through two G-protein-coupled receptors, MT1 and MT2. Upon melatonin binding, the MT1 homodimer receptor and MT2 homodimer receptor couples with Gi proteins, inhibiting adenylate cyclase. This results in decreased cAMP production and subsequent reduced activation of PKA. MT1 and MT2 heterodimer activation can also couple with Gq/11 proteins to stimulate PLC. This enzyme catalyzes the conversion of PIP2 into IP3 and DAG. IP3 subsequently promotes calcium release from intracellular stores, elevating intracellular calcium levels. Simultaneously, DAG and calcium can activate PKC, which influences a broad spectrum of cellular activities. PKC modulates numerous cellular processes by phosphorylating target proteins. The heterodimerization of MT1 and MT2 in the placenta has yet to be studied. However, the binding of melatonin on the MT1 homodimer and MT2 homodimer has been shown to elicit antioxidant and anti-inflammatory responses in placental cells by reducing oxidative stress and inflammation. Moreover, activating these receptors in these cells indicates autocrine and paracrine activity, imperative to placental homeostasis and fetal development. Gi and Gq, G-proteins; GDP and GTP, guanosine diphosphate and guanosine triphosphate, respectively; ATP, adenosine triphosphate; cAMP, cyclic adenosine monophosphate; PKA, protein kinase A; PLC, phospholipase C; PIP2, phosphatidylinositol 4,5-bisphosphate; IP3, inositol 1,4,5-trisphosphate; DAG, diacylglycerol; Ca2+, calcium ions; PKC, protein kinase C. Created with Biorender.com

Text mining of the figure suggests these Homo sapiens genes: MT1A, MT1B, MT1E, MT1F, MT1G, MT1H, MT1JP, MT1M, MT1L, MT1X, MTNR1A, ALG1, MT1IP, MT2A, MTNR1B, TMPRSS6, MTG1, GNAO1, GNAI1, GNAI2, GNAI3, GNAT1, GNAT2, GNAT3, GNAZ, ATP8A2, PRKAR1A, PRKAR1B, PRKAR2A, PRKAR2B, PRKACA, PRKACB, PRKACG, GNAQ, GNA11, GNA14, GNA15, HSPG2, PLCE1, PLCZ1, PLCB1, PLCB2, PLCB3, PLCB4, PLCD1, PLCD3, PLCD4, PLCG1, PLCG2, PRRT2, PRKCA, PRKCB, PRKCD, PRKCE, PRKCG, PRKCH, PRKCI, PRKCQ, PRKCZ, PRKD3, CAMP
